MNXR136333: isoheptadecanoyl-cardiolipin synthase

Reaction: 2 Diisoheptadecanoylphosphatidylglycerol = Isoheptadecanoylcardiolipin (B. subtilis) + glycerol
Not balanced or not checked.
Compounds:
- Diisoheptadecanoylphosphatidylglycerol (MNXM5129; seedM:cpd15722)
- Isoheptadecanoylcardiolipin (B. subtilis) (MNXM6297; seedM:cpd15794)
- glycerol (MNXM89612; chebi:17754), C3H8O3, charge 0, SMILES OCC(O)CO

The same reaction in each source database:
- ModelSEED rxn10337 (isoheptadecanoyl-cardiolipin synthase): 2 Diisoheptadecanoylphosphatidylglycerol = Glycerol + Isoheptadecanoylcardiolipin (B. subtilis)
